MNXR181678: aldehyde dehydrogenase [NAD(P)+]

Reaction: 2 H(+) (MNXM1) + (5Z,8Z,11Z,14Z,17Z)-eicosapentaenoate (MNXM727959) + NADPH (MNXM738702) = NADP(+) (MNXM5) + isopimara-7,15-dienal (MNXM734844) + H2O (WATER)
Mass and charge balanced.
Compounds:
- H(+) (MNXM1; mnx:PROTON), H, charge 1, SMILES [H+]
- (5Z,8Z,11Z,14Z,17Z)-eicosapentaenoate (MNXM727959; chebi:58562), C20H29O2, charge -1, SMILES CC/C=C\C/C=C\C/C=C\C/C=C\C/C=C\CCCC(=O)[O-]
- NADPH (MNXM738702; chebi:57783), C21H26N7O17P3, charge -4, SMILES NC(=O)C1=CN([C@@H]2O[C@H](COP(=O)([O-])OP(=O)([O-])OC[C@H]3O[C@@H](N4C=NC5=C4N=CN=C5N)[C@H](OP(=O)([O-])[O-])[C@@H]3O)[C@@H](O)[C@H]2O)C=CC1
- NADP(+) (MNXM5; chebi:58349), C21H25N7O17P3, charge -3, SMILES NC(=O)C1=CC=C[N+]([C@@H]2O[C@H](COP(=O)([O-])OP(=O)([O-])OC[C@H]3O[C@@H](N4C=NC5=C4N=CN=C5N)[C@H](OP(=O)([O-])[O-])[C@@H]3O)[C@@H](O)[C@H]2O)=C1
- isopimara-7,15-dienal (MNXM734844; chebi:52485), C20H30O, charge 0, SMILES C=C[C@@]1(C)CC[C@H]2C(=CC[C@@H]3[C@]2(C)CCC[C@@]3(C)C=O)C1
- H2O (WATER; mnx:WATER), H2O, charge 0, SMILES [H]O[H]
EC numbers: 1.2.1.5 (aldehyde dehydrogenase [NAD(P)(+)])

The same reaction in each source database:
- ModelSEED rxn36359 (aldehyde dehydrogenase [NAD(P)+]; ALDEHYDE-DEHYDROGENASE-NADORNOP+-RXN.c.metaexp.5Z8Z11Z14Z17Z-EICOSAPENTAENOATE_CPD-8728_NADP_NADPH; ALDH; aldehyde:NAD(P)+ oxidoreductase): H2O + NADP + Isopimaradienal = NADPH + 2 H+ + Eicosapentaenoic acid
